TRNA-queuosine biosynthesis in Streptococcus sanguinis (strain SK36)

Class: tRNA modification

Member: S-adenosylmethionine:tRNA ribosyltransferase-isomerase, gene queA (SSA_0744), UniProt A3CLX2, EC 2.4.99.17
  7-aminomethyl-7-carbaguanosine(34) in tRNA + S-adenosyl-L-methionine = epoxyqueuosine(34) in tRNA + adenine + L-methionine + 2 H(+) [RHEA:32155]
  Location: Cytoplasm
  Evidence for the pathway: by sequence model
Member: Queuine tRNA-ribosyltransferase, gene tgt (SSA_0104), UniProt A3CK60, EC 2.4.2.29
  7-aminomethyl-7-carbaguanine + guanosine(34) in tRNA = 7-aminomethyl-7-carbaguanosine(34) in tRNA + guanine [RHEA:24104]
  Cofactors: Zn(2+)
  Evidence for the pathway: by sequence model
